Pathway: isopentenyl diphosphate biosynthesis via DXP pathway
Organism: Carboxydothermus hydrogenoformans (strain ATCC BAA-161 / DSM 6008 / Z-2901)

Class: Isoprenoid biosynthesis

Sub-pathway: isopentenyl diphosphate from 1-deoxy-D-xylulose 5-phosphate
Step 1 of 6: 1-deoxy-D-xylulose 5-phosphate reductoisomerase, gene dxr (CHY_1778), UniProt Q3AB86, EC 1.1.1.267
  1-deoxy-D-xylulose 5-phosphate + NADPH + H(+) => 2-C-methyl-D-erythritol 4-phosphate + NADP(+) [RHEA:13717]
  Cofactors: Mg(2+), Mn(2+)
  Function: Catalyzes the NADPH-dependent rearrangement and reduction of 1-deoxy-D-xylulose-5-phosphate (DXP) to 2-C-methyl-D-erythritol 4-phosphate (MEP).
  Evidence for the pathway: by sequence model
Step 2 of 6: 2-C-methyl-D-erythritol 4-phosphate cytidylyltransferase, gene ispD (CHY_2342), UniProt Q3A9N7, EC 2.7.7.60
  2-C-methyl-D-erythritol 4-phosphate + CTP + H(+) = 4-CDP-2-C-methyl-D-erythritol + diphosphate [RHEA:13429]
  Evidence for the pathway: by sequence model
Step 3 of 6: 4-diphosphocytidyl-2-C-methyl-D-erythritol kinase, gene ispE (CHY_0188), UniProt Q3AFM4, EC 2.7.1.148
  4-CDP-2-C-methyl-D-erythritol + ATP = 4-CDP-2-C-methyl-D-erythritol 2-phosphate + ADP + H(+) [RHEA:18437]
  Function: Catalyzes the phosphorylation of the position 2 hydroxy group of 4-diphosphocytidyl-2C-methyl-D-erythritol.
  Evidence for the pathway: by sequence model
Step 4 of 6: 2-C-methyl-D-erythritol 2,4-cyclodiphosphate synthase, gene ispF (CHY_2341), UniProt Q3A9N8, EC 4.6.1.12
  4-CDP-2-C-methyl-D-erythritol 2-phosphate = 2-C-methyl-D-erythritol 2,4-cyclic diphosphate + CMP [RHEA:23864]
  Cofactors: a divalent metal cation
  Function: Involved in the biosynthesis of isopentenyl diphosphate (IPP) and dimethylallyl diphosphate (DMAPP), two major building blocks of isoprenoid compounds. Catalyzes the conversion of 4-diphosphocytidyl-2-C-methyl-D-erythritol 2-phosphate (CDP-ME2P) to 2-C-methyl-D-erythritol 2,4-cyclodiphosphate (ME-CPP) with a corresponding release of cytidine 5-monophosphate (CMP).
  Evidence for the pathway: by sequence model
